Relations of Homo sapiens GAPDHP1 in Comparative Toxicogenomics Database, through Pathway Commons

GAPDHP1 is affected by aristolochic acid A [PMID 33212167]; methylparaben [PMID 31745603].